Pathway figure: Impact of Treadmill Interval Running on the Appearance of Zinc Finger Protein FHL2 in Bone Marrow Cells in a Rat Model: A Pilot Study
Paper: Impact of Treadmill Interval Running on the Appearance of Zinc Finger Protein FHL2 in Bone Marrow Cells in a Rat Model: A Pilot Study. Alexandre Germain, et al. Life (Basel). 2022 Apr;12(4):528. PMC9029125, F2
Candidate Homo sapiens genes, from OCR of the figure and alias matching: SP1, SRC, KLF8, FHL2, RUNX2

Caption: Schematic representation of two signaling pathways involved in FHL2 transcription regulation. Right-hand side: Schematic diagram of dexamethasone-induced FHL2 transcription and subsequent activation cascades (adapted from Langenbah and Handschel 2013 []). Left-hand side (frame): Signalling pathway leading to the synthesis of FHL2 by mechano-transduction. The FAK would play a key role by activating two transduction signalling pathways that regulate Sp1 (PI3K/AKT, Src/ERK pathways). Sp1 would bind to a KLF8 promoter to initiate KLF8 transcription and KLF8 would initiate the transcription of FHL2 by binding to its promoter.
